4-amino-4-deoxy-beta-L-arabinose-lipid A biosynthesis in Salmonella agona (strain SL483)

Class: Lipopolysaccharide metabolism

Member: Undecaprenyl phosphate-alpha-4-amino-4-deoxy-L-arabinose arabinosyl transferase, gene arnT (SeAg_B2437), UniProt B5EZI0, EC 2.4.2.43
  4-amino-4-deoxy-alpha-L-arabinopyranosyl di-trans,octa-cis-undecaprenyl phosphate + lipid IVA = lipid IIA + di-trans,octa-cis-undecaprenyl phosphate.
  Location: Cell inner membrane; Multi-pass membrane protein
  Evidence for the pathway: by sequence model
